MNXR158422: 3Beta-Hydroxysteroid 3-Dehydrogenase

Reaction: 4'-Methyl-5'-Cholesta-8-En-3-One + NADPH = 4'-Methyl-Cholesta-8-Enol + NADP(+)
Not balanced or not checked.
Compounds:
- 4'-Methyl-5'-Cholesta-8-En-3-One (MNXM1092236; biggM:M00966)
- NADPH (MNXM738702; chebi:57783), C21H26N7O17P3, charge -4, SMILES NC(=O)C1=CN([C@@H]2O[C@H](COP(=O)([O-])OP(=O)([O-])OC[C@H]3O[C@@H](N4C=NC5=C4N=CN=C5N)[C@H](OP(=O)([O-])[O-])[C@@H]3O)[C@@H](O)[C@H]2O)C=CC1
- 4'-Methyl-Cholesta-8-Enol (MNXM1092237; biggM:M00967)
- NADP(+) (MNXM5; chebi:58349), C21H25N7O17P3, charge -3, SMILES NC(=O)C1=CC=C[N+]([C@@H]2O[C@H](COP(=O)([O-])OP(=O)([O-])OC[C@H]3O[C@@H](N4C=NC5=C4N=CN=C5N)[C@H](OP(=O)([O-])[O-])[C@@H]3O)[C@@H](O)[C@H]2O)=C1

The same reaction in each source database:
- BiGG HMR_1547 (3Beta-Hydroxysteroid 3-Dehydrogenase): Nicotinamide adenine dinucleotide phosphate + 4'-Methyl-Cholesta-8-Enol = H+ + Nicotinamide adenine dinucleotide phosphate - reduced + 4'-Methyl-5'-Cholesta-8-En-3-One
